SHMT2
Organism: Homo sapiens
Identifier: P34897
Protein name: Serine hydroxymethyltransferase, mitochondrial

Regulation collected from pathway and interaction resources:
1. SIRT5 (NAD-dependent protein deacylase sirtuin-5, mitochondrial) inhibits SHMT2 [SIGNOR; PMID 34929314]
2. TRIM21 (E3 ubiquitin-protein ligase TRIM21) inhibits SHMT2 [SIGNOR; PMID 30367038]
3. MYC (Myc proto-oncogene protein) induces transcription of SHMT2 [SIGNOR; PMID 18628958]
4. Transcription factors without a cited paper, each regulates transcription of SHMT2: ETV4 [ReMap, RegNetwork, TRED, DoRothEA confidence B]
5. hsa-miR-193b-3p targets the mRNA of SHMT2 [miRTarBase; PMID 21512034]
6. hsa-miR-383-5p targets the mRNA of SHMT2 [miRTarBase; PMID 38577602]
7. Post translational modification at Lys280 by SIRT5 [SIGNOR; PMID 34929314]
8. Binding partners, no direction known: ARL6IP1 [HINT, IntAct; PMID 26871637, 25416956]; BRCC3 [HINT, IntAct; PMID 19615732, 31142841, 31253574, 33961781, 37398436]; CMTM5 [HINT, IntAct; PMID 26871637, 25416956, 29892012]; CSNK2B [HPRD, SPIKE; PMID 10549165, 16713569]; NDRG1 [HPRD, SPIKE; PMID 17220478, 17145710]; SHMT2 [HINT, HPRD; PMID 25619277, 29073064, 31127856, 31142841, 31253574, 33521601, 37398436, 37532884, 37582241, 38324671, 11063567]

Intercellular roles and location: intracellular